ferrostatin-1
Rattus norvegicus, Comparative Toxicogenomics Database, MeSH C573944

Interactions in context:
- ferrostatin-1 inhibits the reaction [1-Methyl-4-phenylpyridinium results in increased expression of ASCL4 protein] (PMID 33737050)
- ferrostatin-1 inhibits the reaction [Arsenic Trioxide results in decreased expression of ATG5 protein] (PMID 35195477)
- ferrostatin-1 inhibits the reaction [Arsenic Trioxide results in increased expression of BAX protein] (PMID 35195477)
- ferrostatin-1 inhibits the reaction [Arsenic Trioxide results in decreased expression of BCL2 protein] (PMID 35195477)
- ferrostatin-1 promotes the reaction [Acrylamide results in increased expression of BDNF mRNA] (PMID 36154307)
- ferrostatin-1 inhibits the reaction [Arsenic Trioxide results in decreased expression of BECN1 protein] (PMID 35195477)
- ferrostatin-1 inhibits the reaction [Arsenic Trioxide results in increased cleavage of CASP3 protein] (PMID 35195477)
- ferrostatin-1 inhibits the reaction [1-Methyl-4-phenylpyridinium results in increased expression of CDKN1A protein] (PMID 33737050)
- ferrostatin-1 inhibits the reaction [1-Methyl-4-phenylpyridinium results in increased expression of CDKN2A protein] (PMID 33737050)
- ferrostatin-1 inhibits the reaction [IL1B protein results in decreased expression of COL2A1 protein] (PMID 36084724)
- ferrostatin-1 inhibits the reaction [Arsenic Trioxide results in increased expression of DDIT3 protein] (PMID 35195477)
- ferrostatin-1 inhibits the reaction [1-Methyl-4-phenylpyridinium results in decreased expression of FTH1 protein] (PMID 33737050)
- ferrostatin-1 promotes the reaction [[lead acetate results in increased abundance of Lead] which results in increased expression of FTH1 mRNA] (PMID 39276841)
- ferrostatin-1 promotes the reaction [Acrylamide results in increased expression of GDNF mRNA] (PMID 36154307)
- ferrostatin-1 inhibits the reaction [1-Methyl-4-phenylpyridinium results in increased activity of GLB1 protein] (PMID 33737050)
- ferrostatin-1 inhibits the reaction [1-Methyl-4-phenylpyridinium results in decreased expression of GPX4 protein] (PMID 33737050)
- ferrostatin-1 inhibits the reaction [7,8-Dihydro-7,8-dihydroxybenzo(a)pyrene 9,10-oxide results in decreased expression of GPX4 mRNA] (PMID 39826883)
- ferrostatin-1 inhibits the reaction [7,8-Dihydro-7,8-dihydroxybenzo(a)pyrene 9,10-oxide results in decreased expression of GPX4 protein] (PMID 39826883)
- ferrostatin-1 inhibits the reaction [Arsenic Trioxide results in decreased expression of GPX4 mRNA] (PMID 35195477)
- ferrostatin-1 inhibits the reaction [Arsenic Trioxide results in decreased expression of GPX4 protein] (PMID 35195477)
- ferrostatin-1 inhibits the reaction [Cadmium results in decreased expression of GPX4 protein] (PMID 39025289)
- ferrostatin-1 inhibits the reaction [Fluorouracil results in decreased expression of GPX4 protein] (PMID 35101590)
- ferrostatin-1 inhibits the reaction [IL1B protein results in decreased expression of GPX4 protein] (PMID 36084724)
- ferrostatin-1 inhibits the reaction [[lead acetate results in increased abundance of Lead] which results in decreased expression of GPX4 mRNA] (PMID 39276841)
- ferrostatin-1 inhibits the reaction [[lead acetate results in increased abundance of Lead] which results in decreased expression of GPX4 protein] (PMID 39276841)
- ferrostatin-1 inhibits the reaction [Cadmium results in increased expression of HAVCR1 protein] (PMID 39025289)
- ferrostatin-1 inhibits the reaction [[lead acetate results in increased abundance of Lead] which results in increased expression of HMOX1 mRNA] (PMID 39276841)
- ferrostatin-1 inhibits the reaction [[lead acetate results in increased abundance of Lead] which results in increased expression of HMOX1 protein] (PMID 39276841)
- ferrostatin-1 inhibits the reaction [IL1B protein results in decreased expression of SLC7A11 protein] (PMID 36084724)
- ferrostatin-1 inhibits the reaction [IL1B protein results in increased expression of MMP13 protein] (PMID 36084724)
- ferrostatin-1 inhibits the reaction [IL1B protein results in increased expression of NOS2 protein] (PMID 36084724)
- ferrostatin-1 inhibits the reaction [IL1B protein results in increased expression of P53 protein] (PMID 36084724)
- ferrostatin-1 inhibits the reaction [IL1B protein results in increased expression of PTGS2 protein] (PMID 36084724)
- ferrostatin-1 inhibits the reaction [Cadmium results in increased expression of LCN2 protein] (PMID 39025289)
- [ferrostatin-1 co-treated with Arsenic Trioxide] results in increased lipidation of MAP1LC3B protein (PMID 35195477)
- ferrostatin-1 inhibits the reaction [[lead acetate results in increased abundance of Lead] which results in increased expression of NCOA4 mRNA] (PMID 39276841)
- ferrostatin-1 inhibits the reaction [[lead acetate results in increased abundance of Lead] which results in increased expression of NCOA4 protein] (PMID 39276841)
- ferrostatin-1 inhibits the reaction [[lead acetate results in increased abundance of Lead] which results in increased expression of NFE2L2 protein] (PMID 39276841)
- ferrostatin-1 promotes the reaction [[lead acetate results in increased abundance of Lead] which results in increased expression of NFE2L2 mRNA] (PMID 39276841)
- ferrostatin-1 promotes the reaction [Acrylamide results in increased expression of NGF mRNA] (PMID 36154307)
- ferrostatin-1 inhibits the reaction [7,8-Dihydro-7,8-dihydroxybenzo(a)pyrene 9,10-oxide results in increased expression of PTGS2 mRNA] (PMID 39826883)
- ferrostatin-1 inhibits the reaction [Cadmium results in increased expression of PTGS2 protein] (PMID 39025289)
- ferrostatin-1 inhibits the reaction [Doxorubicin results in increased expression of PTGS2 mRNA] (PMID 38573338)
- ferrostatin-1 inhibits the reaction [Doxorubicin results in increased expression of PTGS2 protein] (PMID 38573338)
- ferrostatin-1 inhibits the reaction [1-Methyl-4-phenylpyridinium results in decreased expression of SLC7A11 protein] (PMID 33737050)
- ferrostatin-1 inhibits the reaction [7,8-Dihydro-7,8-dihydroxybenzo(a)pyrene 9,10-oxide results in decreased expression of SLC7A11 mRNA] (PMID 39826883)
- ferrostatin-1 inhibits the reaction [7,8-Dihydro-7,8-dihydroxybenzo(a)pyrene 9,10-oxide results in decreased expression of SLC7A11 protein] (PMID 39826883)
- ferrostatin-1 inhibits the reaction [[lead acetate results in increased abundance of Lead] which results in decreased expression of SLC7A11 protein] (PMID 39276841)
- ferrostatin-1 inhibits the reaction [[lead acetate results in increased abundance of Lead] which results in increased expression of SLC7A11 mRNA] (PMID 39276841)
- ferrostatin-1 inhibits the reaction [Arsenic Trioxide results in increased expression of SQSTM1 protein] (PMID 35195477)
- ferrostatin-1 inhibits the reaction [Fluorouracil results in increased expression of TFRC protein] (PMID 35101590)
- ferrostatin-1 inhibits the reaction [[lead acetate results in increased abundance of Lead] which results in increased expression of TFRC mRNA] (PMID 39276841)
- ferrostatin-1 inhibits the reaction [[lead acetate results in increased abundance of Lead] which results in increased expression of TFRC protein] (PMID 39276841)
- ferrostatin-1 inhibits the reaction [1-Methyl-4-phenylpyridinium results in increased expression of TP53 protein] (PMID 33737050)
- ferrostatin-1 inhibits the reaction [Fluorouracil results in increased expression of TRP53 protein] (PMID 35101590)
- ferrostatin-1 promotes the reaction [Acrylamide results in increased expression of VEGFA mRNA] (PMID 36154307)

Effects on cell and tissue processes:
- ferrostatin-1 inhibits the reaction [[perfluorotetradecanoic acid affects androgen metabolic process] which results in decreased abundance of Androgens], in Leydig Cells (PMID 37269911)
- ferrostatin-1 inhibits the reaction [Arsenic Trioxide results in increased apoptotic process], in Myocytes, Cardiac, Cell Line (PMID 35195477)
- ferrostatin-1 inhibits the reaction [[[lead acetate results in increased abundance of Lead] which results in decreased cell-cell junction organization] which results in increased transport across blood-cerebrospinal fluid barrier], in Choroid Plexus, Epithelial Cells, Cell Line, Transformed (PMID 36642386)
- ferrostatin-1 inhibits the reaction [Arsenic Trioxide results in increased cell death], in Myocytes, Cardiac, Cell Line (PMID 35195477)
- ferrostatin-1 inhibits the reaction [[Arsenic Trioxide results in increased cell death] which results in increased uptake of 7-aminoactinomycin D], in Myocytes, Cardiac, Cell Line (PMID 35195477)
- ferrostatin-1 inhibits the reaction [Acrylamide results in decreased cell migration], in Ganglia, Spinal, Neurons, Cells, Cultured (PMID 36154307)
- ferrostatin-1 inhibits the reaction [Acrylamide results in decreased cell population proliferation], in Ganglia, Spinal, Neurons, Cells, Cultured (PMID 36154307)
- ferrostatin-1 inhibits the reaction [parthenolide results in decreased cell population proliferation], in Hepatocytes, Cell Line, Tumor (PMID 36591540)
- ferrostatin-1 inhibits the reaction [[7,8-Dihydro-7,8-dihydroxybenzo(a)pyrene 9,10-oxide affects cellular iron ion homeostasis] which results in increased abundance of Iron], in Hippocampus, Neurons, Cells, Cultured (PMID 39826883)
- ferrostatin-1 inhibits the reaction [[Acrylamide affects cellular iron ion homeostasis] which results in increased abundance of Iron], in Ganglia, Spinal, Neurons, Cells, Cultured (PMID 36154307)
- ferrostatin-1 inhibits the reaction [[Cadmium affects cellular iron ion homeostasis] which results in increased abundance of Iron], in Kidney, Cell Line, Transformed (PMID 39025289)
- ferrostatin-1 inhibits the reaction [[Fluorouracil affects cellular iron ion homeostasis] which results in increased abundance of Iron], in Myoblasts, Cell Line (PMID 35101590)
- ferrostatin-1 inhibits the reaction [[[lead acetate results in increased abundance of Lead] which affects cellular iron ion homeostasis] which results in increased abundance of Iron], in Cochlea, Spiral Ganglion, Neurons, Cells, Cultured (PMID 39276841)
- ferrostatin-1 inhibits the reaction [[Matrines affects cellular iron ion homeostasis] which results in increased abundance of Iron], in Heart, Cells, Cultured (PMID 38723914)
- ferrostatin-1 inhibits the reaction [1-Methyl-4-phenylpyridinium results in decreased cellular metabolic process], in PC12 Cells (PMID 33737050)
- ferrostatin-1 inhibits the reaction [7,8-Dihydro-7,8-dihydroxybenzo(a)pyrene 9,10-oxide results in decreased cellular metabolic process], in Hippocampus, Neurons, Cells, Cultured (PMID 39826883)
- ferrostatin-1 inhibits the reaction [Cadmium results in decreased cellular metabolic process], in Kidney, Cell Line, Transformed (PMID 39025289)
- ferrostatin-1 inhibits the reaction [Doxorubicin results in decreased cellular metabolic process], in Myocytes, Cardiac, Cell Line, Transformed (PMID 38573338)
- ferrostatin-1 inhibits the reaction [erastin results in decreased cellular metabolic process], in PC12 Cells (PMID 33737050)
- ferrostatin-1 inhibits the reaction [[Isoniazid co-treated with Rifampin co-treated with Pyrazinamide co-treated with Ethambutol] results in decreased cellular metabolic process], in Hepatocytes, Cell Line (PMID 36878459)
- ferrostatin-1 inhibits the reaction [[lead acetate results in increased abundance of Lead] which results in decreased cellular metabolic process], in Choroid Plexus, Epithelial Cells, Cell Line, Transformed (PMID 36642386)
- ferrostatin-1 inhibits the reaction [[lead acetate results in increased abundance of Lead] which results in decreased cellular metabolic process], in Cochlea, Spiral Ganglion, Neurons, Cells, Cultured (PMID 39276841)
- ferrostatin-1 inhibits the reaction [[Matrines affects cellular response to oxidative stress] which results in increased abundance of Malondialdehyde], in Heart, Cells, Cultured (PMID 38723914)
- ferrostatin-1 inhibits the reaction [1-Methyl-4-phenylpyridinium results in increased cellular senescence], in PC12 Cells (PMID 33737050)
- ferrostatin-1 inhibits the reaction [[1-Methyl-4-phenylpyridinium results in increased cellular senescence] which results in increased activity of GLB1 protein], in PC12 Cells (PMID 33737050)
- ferrostatin-1 inhibits the reaction [[Matrines affects cysteine metabolic process] which results in decreased abundance of Cysteine], in Heart, Cells, Cultured (PMID 38723914)
- ferrostatin-1 inhibits the reaction [Arsenic Trioxide results in increased ferroptosis], in Myocytes, Cardiac, Cell Line (PMID 35195477)
- ferrostatin-1 inhibits the reaction [[7,8-Dihydro-7,8-dihydroxybenzo(a)pyrene 9,10-oxide affects glutathione metabolic process] which results in decreased abundance of Glutathione], in Hippocampus, Neurons, Cells, Cultured (PMID 39826883)
- ferrostatin-1 inhibits the reaction [[Acrylamide affects glutathione metabolic process] which results in decreased abundance of Glutathione], in Ganglia, Spinal, Neurons, Cells, Cultured (PMID 36154307)
- ferrostatin-1 inhibits the reaction [[Cadmium affects glutathione metabolic process] which results in decreased abundance of Glutathione], in Kidney, Cell Line, Transformed, Intracellular Space (PMID 39025289)
- ferrostatin-1 inhibits the reaction [[[Isoniazid co-treated with Rifampin co-treated with Pyrazinamide co-treated with Ethambutol] affects glutathione metabolic process] which results in decreased abundance of Glutathione], in Hepatocytes, Cell Line (PMID 36878459)
- ferrostatin-1 inhibits the reaction [[[lead acetate results in increased abundance of Lead] which affects glutathione metabolic process] which results in decreased abundance of Glutathione], in Cochlea, Spiral Ganglion, Neurons, Cells, Cultured (PMID 39276841)
- ferrostatin-1 inhibits the reaction [[Matrines affects glutathione metabolic process] which results in decreased abundance of Glutathione], in Heart, Cells, Cultured (PMID 38723914)
- ferrostatin-1 inhibits the reaction [[sodium aescinate affects glutathione metabolic process] which results in decreased abundance of Glutathione], in Kidney, Cell Line (PMID 38364601)
- ferrostatin-1 inhibits the reaction [7,8-Dihydro-7,8-dihydroxybenzo(a)pyrene 9,10-oxide results in decreased glutathione peroxidase activity], in Hippocampus, Neurons, Cells, Cultured (PMID 39826883)
- ferrostatin-1 inhibits the reaction [[Arsenic Trioxide affects lipid catabolic process] which results in increased abundance of Malondialdehyde], in Myocytes, Cardiac, Cell Line (PMID 35195477)
- ferrostatin-1 inhibits the reaction [[7,8-Dihydro-7,8-dihydroxybenzo(a)pyrene 9,10-oxide results in increased lipid oxidation] which results in increased abundance of Malondialdehyde], in Hippocampus, Neurons, Cells, Cultured (PMID 39826883)
- ferrostatin-1 inhibits the reaction [[Acrylamide results in increased lipid oxidation] which results in increased abundance of Malondialdehyde], in Ganglia, Spinal, Neurons, Cells, Cultured (PMID 36154307)
- ferrostatin-1 inhibits the reaction [[Cadmium results in increased lipid oxidation] which results in increased abundance of Malondialdehyde], in Kidney, Cell Line, Transformed (PMID 39025289)
- ferrostatin-1 inhibits the reaction [[Doxorubicin results in increased lipid oxidation] which results in increased abundance of Malondialdehyde], in Myocytes, Cardiac, Cell Line, Transformed (PMID 38573338)
- ferrostatin-1 inhibits the reaction [[[Isoniazid co-treated with Rifampin co-treated with Pyrazinamide co-treated with Ethambutol] results in increased lipid oxidation] which results in increased abundance of Malondialdehyde], in Hepatocytes, Cell Line (PMID 36878459)
- ferrostatin-1 inhibits the reaction [[lead acetate results in increased abundance of Lead] which results in increased lipid oxidation], in Cochlea, Spiral Ganglion, Neurons, Cells, Cultured (PMID 39276841)
- ferrostatin-1 inhibits the reaction [[Matrines affects lipid oxidation] which results in increased abundance of Lipid Peroxides], in Heart, Cells, Cultured (PMID 38723914)
- ferrostatin-1 inhibits the reaction [IL1B protein results in increased membrane lipid catabolic process], in Knee Joint, Chondrocytes (PMID 36084724)
- ferrostatin-1 inhibits the reaction [sodium aescinate results in increased membrane lipid catabolic process], in Kidney, Cell Line (PMID 38364601)
- ferrostatin-1 inhibits the reaction [Arsenic Trioxide results in increased mitochondrial depolarization], in Myocytes, Cardiac, Cell Line, Mitochondria (PMID 35195477)
- ferrostatin-1 inhibits the reaction [7,8-Dihydro-7,8-dihydroxybenzo(a)pyrene 9,10-oxide results in decreased mitochondrion organization], in Hippocampus, Neurons, Cells, Cultured, Mitochondria (PMID 39826883)
- ferrostatin-1 inhibits the reaction [Arsenic Trioxide results in decreased mitochondrion organization], in Myocytes, Cardiac, Cell Line, Mitochondria (PMID 35195477)
- ferrostatin-1 inhibits the reaction [[lead acetate results in increased abundance of Lead] which results in decreased mitochondrion organization], in Cochlea, Spiral Ganglion, Neurons, Cells, Cultured, Mitochondria (PMID 39276841)
- ferrostatin-1 inhibits the reaction [erastin results in increased negative regulation of cell population proliferation], in PC12 Cells (PMID 32937103)
- ferrostatin-1 inhibits the reaction [IL1B protein results in increased negative regulation of ferroptosis], in Knee Joint, Chondrocytes (PMID 36084724)
- ferrostatin-1 results in increased negative regulation of ferroptosis, in PC12 Cells (PMID 32937103)
- ferrostatin-1 inhibits the reaction [sodium aescinate results in increased negative regulation of glutathione peroxidase activity], in Kidney, Cell Line (PMID 38364601)
- ferrostatin-1 inhibits the reaction [IL1B protein results in increased negative regulation of mitochondrial membrane potential], in Knee Joint, Chondrocytes (PMID 36084724)
- ferrostatin-1 inhibits the reaction [Matrines results in increased negative regulation of mitochondrial membrane potential], in Heart, Cells, Cultured (PMID 38723914)
- ferrostatin-1 inhibits the reaction [Matrines results in increased positive regulation of cell death], in Heart, Cells, Cultured (PMID 38723914)
- ferrostatin-1 inhibits the reaction [sodium aescinate results in increased positive regulation of cell death], in Kidney, Cell Line (PMID 38364601)
- ferrostatin-1 inhibits the reaction [[Acrylamide results in increased reactive oxygen species metabolic process] which results in increased abundance of Reactive Oxygen Species], in Ganglia, Spinal, Neurons, Cells, Cultured (PMID 36154307)
- ferrostatin-1 inhibits the reaction [[Arsenic Trioxide affects reactive oxygen species metabolic process] which results in increased abundance of Reactive Oxygen Species], in Myocytes, Cardiac, Cell Line (PMID 35195477)
- ferrostatin-1 inhibits the reaction [[Doxorubicin results in increased reactive oxygen species metabolic process] which results in increased abundance of Reactive Oxygen Species], in Myocytes, Cardiac, Cell Line, Transformed, Intracellular Space (PMID 38573338)
- ferrostatin-1 inhibits the reaction [[Fluorouracil affects reactive oxygen species metabolic process] which results in increased abundance of Reactive Oxygen Species], in Myoblasts, Cell Line (PMID 35101590)
- ferrostatin-1 inhibits the reaction [[[Isoniazid co-treated with Rifampin co-treated with Pyrazinamide co-treated with Ethambutol] affects reactive oxygen species metabolic process] which results in increased abundance of Reactive Oxygen Species], in Hepatocytes, Cell Line, Intracellular Space (PMID 36878459)
- ferrostatin-1 inhibits the reaction [[[lead acetate results in increased abundance of Lead] which results in increased reactive oxygen species metabolic process] which results in increased abundance of Reactive Oxygen Species], in Cochlea, Spiral Ganglion, Neurons, Cells, Cultured (PMID 39276841)
- ferrostatin-1 inhibits the reaction [[Matrines affects reactive oxygen species metabolic process] which results in increased abundance of Reactive Oxygen Species], in Heart, Cells, Cultured (PMID 38723914)
- ferrostatin-1 inhibits the reaction [[sodium aescinate affects reactive oxygen species metabolic process] which results in increased abundance of Reactive Oxygen Species], in Kidney, Cell Line (PMID 38364601)
- ferrostatin-1 inhibits the reaction [[Isoniazid co-treated with Rifampin co-treated with Pyrazinamide co-treated with Ethambutol] affects regulation of mitochondrial membrane potential], in Hepatocytes, Cell Line, Mitochondria (PMID 36878459)
- ferrostatin-1 inhibits the reaction [[Isoniazid co-treated with Rifampin co-treated with Pyrazinamide co-treated with Ethambutol] results in decreased superoxide dismutase activity], in Hepatocytes, Cell Line (PMID 36878459)
- ferrostatin-1 inhibits the reaction [bisphenol A analog results in decreased testosterone secretion], in Leydig Cells (PMID 35427877)
- ferrostatin-1 results in increased testosterone secretion, in Leydig Cells (PMID 35427877)
- ferrostatin-1 inhibits the reaction [[lead acetate results in increased abundance of Lead] which results in increased transport across blood-cerebrospinal fluid barrier], in Choroid Plexus, Epithelial Cells, Cell Line, Transformed (PMID 36642386)
